Regulon: ADA2 regulon
Organism: Candida glabrata CBS138
Source: YEASTRACT+
Targets: 483 genes: 0 with DNA binding evidence, 483 with expression evidence, 0 with both
Sign: positive means that the factor raises the gene's expression
Systematic name: CAGL0K06193g

RT-PCR - wt vs TF mutant (indirect evidence; PMID 29311082). Strain CBS138. Condition: YPD growth, 24.C. Genes positively regulated (4):
CAGL0G05269g, EFG2, ERG6, GAS3

RT-PCR - wt vs TF mutant (indirect evidence; PMID 29311082). Strain CBS138. Condition: YPD growth, 24.C. Genes negatively regulated (4):
EPA20, EPA23, YPS10, YPS4

RNA-seq - wt vs TF mutant (indirect evidence; PMID 29311082). Strain CBS138. Condition: YPD growth, 24.C. Genes negatively regulated (440):
ACO1, ACO2, ARG1, AUT4, AWP12, BMT6, CAGL0A00341g, CAGL0A00649g, CAGL0A01221g, CAGL0A02145g, CAGL0A02343g, CAGL0A03080g, CAGL0A03410g, CAGL0A03586g, CAGL0A03740g, CAGL0A03806g, CAGL0A04675g, CAGL0A04829g, CAGL0B00440g, CAGL0B00462g, PBN1, CAGL0B00572g, CAGL0B00946g, CAGL0B00968g, CAGL0B01100g,
CAGL0B01639g, CAGL0B02755g, CAGL0B03201g, CAGL0B03311g, CAGL0B03465g, CAGL0B03899g, CAGL0B04367g, CAGL0B04455g, CAGL0C00231g, CAGL0C00968g, CAGL0C01771g, CAGL0C02937g, CAGL0C03113g, SDH2, CAGL0C03245g, CAGL0C03575g, CAGL0C03740g, CAGL0C03916g, CAGL0C03960g, CAGL0C03982g, CAGL0C04004g, CAGL0C04191g, NTH2, CAGL0C04367g, CAGL0C04609g,
CAGL0C04719g, CAGL0C04763g, CAGL0C04917g, CAGL0C05027g, CAGL0C05467g, CAGL0C05489g, CAGL0C05533g, CAGL0C05555g, CAGL0C05577g, PXA2, CAGL0D00704g, CAGL0D00946g, CAGL0D00990g, CAGL0D01056g, CAGL0D02134g, CAGL0D02244g, CAGL0D02552g, CAGL0D03630g, CAGL0D04752g, CAGL0D05082g, CAGL0D05280g, CAGL0D05318g, CAGL0D05456g, CAGL0D05654g, CAGL0D06380g,
CAGL0D06512g, CAGL0E01661g, CAGL0E02123g, CAGL0E02409g, CAGL0E02651g, CAGL0E03498g, RIM4, CAGL0E04180g, CAGL0E04554g, CAGL0E04840g, CAGL0E05148g, CAGL0E05588g, CAGL0E05632g, CAGL0E05984g, CAGL0E06204g, CAGL0E06380g, CAGL0E06402g, CAGL0F00649g, CAGL0F00869g, CAGL0F01221g, CAGL0F01243g, CAGL0F01815g, CAGL0F01859g, CAGL0F02057g, CAGL0F02101g,
CAGL0F02167g, CAGL0F02343g, TEC2, CAGL0F04191g, CAGL0F04565g, CAGL0F04697g, CAGL0F04719g, CAGL0F04741g, CAGL0F04807g, CAGL0F04851g, CAGL0F05071g, CAGL0F05841g, CAGL0F06699g, CAGL0F07117g, CAGL0F07777g, CAGL0F08195g, CAGL0F08217g, CAGL0F08261g, CAGL0F09163g, CAGL0F09273g, CAGL0G01100g, CAGL0G02563g, CAGL0G02651g, CAGL0G02717g, CAGL0G02739g,
PDC5, CAGL0G03047g, CAGL0G03883g, CAGL0G03905g, CAGL0G04279g, CAGL0G04455g, CAGL0G05357g, CAGL0G05610g, CAGL0G05632g, CAGL0G05984g, CAGL0G06182g, CAGL0G06600g, CAGL0G06622g, CAGL0G08107g, CAGL0G09537g, CAGL0G09625g, CAGL0H00110g, CAGL0H00418g, CAGL0H00759g, CAGL0H00825g, CAGL0H01089g, CAGL0H01144g, CAGL0H01639g, CAGL0H02365g, CAGL0H02387g,
CAGL0H02519g, CAGL0H02541g, CAGL0H02563g, CAGL0H02893g, CAGL0H03003g, CAGL0H03289g, CAGL0H03465g, CAGL0H03619g, CAGL0H03663g, YCP4, CIT1, CAGL0H04015g, CAGL0H04037g, CAGL0H04543g, CAGL0H04851g, CAGL0H05027g, CAGL0H05841g, CAGL0H05995g, FLR2, CAGL0H06237g, CAGL0H06259g, CAGL0H07337g, CAGL0H07601g, CAGL0H08107g, CAGL0H08129g,
CAGL0H08261g, CAGL0H08844g, CAGL0H09262g, CAGL0H09504g, CAGL0H09922g, CAGL0H10010g, CAGL0H10120g, CAGL0I00286g, CAGL0I00374g, CAGL0I00396g, CAGL0I00924g, CAGL0I01144g, CAGL0I02002g, CAGL0I02046g, CAGL0I02420g, CAGL0I02530g, CAGL0I02596g, CAGL0I03586g, CAGL0I04620g, CAGL0I05610g, CAGL0I06072g, CAGL0I06424g, CAGL0I06644g, CAGL0I06809g, CAGL0I06831g,
CAGL0I07249g, CAGL0I07293g, CAGL0I07425g, CAGL0I07711g, CAGL0I07887g, CAGL0I08151g, CAGL0I08591g, CAGL0I08943g, CAGL0I08987g, CAGL0I09009g, CAGL0I09702g, CAGL0I09966g, CAGL0I10010g, CAGL0I10296g, CAGL0I10791g, CAGL0I11011g, CAGL0J00363g, CAGL0J01331g, CAGL0J01375g, CAGL0J01774g, CAGL0J01870g, CAGL0J02002g, CAGL0J02024g, CAGL0J03080g, CAGL0J03190g,
CAGL0J03806g, CAGL0J03960g, CAGL0J04004g, CAGL0J04026g, CAGL0J04884g, CAGL0J04906g, CAGL0J05588g, CAGL0J05830g, CAGL0J05852g, CAGL0J06358g, CAGL0J06908g, CAGL0J07084g, CAGL0J08118g, CAGL0J08316g, CAGL0J08371g, CAGL0J08613g, CAGL0J08800g, CAGL0J08866g, CAGL0J08976g, CAGL0J09262g, CAGL0J10494g, CAGL0J11176g, CAGL0J11528g, CAGL0J11550g, CAGL0J11814g,
CAGL0K00341g, STE6, CAGL0K00891g, CAGL0K02563g, CAGL0K02629g, CAGL0K02893g, CAGL0K03459g, CAGL0K03575g, CAGL0K03663g, KSS1, RME1, CAGL0K04565g, CAGL0K04785g, CAGL0K05247g, CAGL0K05665g, CAGL0K05687g, CAGL0K07205g, CAGL0K07337g, CAGL0K07348g, CAGL0K07788g, CAGL0K08206g, CAGL0K08338g, CAGL0K08734g, CAGL0K09130g, CAGL0K09218g,
CAGL0K09372g, CAGL0K10120g, CAGL0K10164g, CAGL0K10714g, CAGL0K10846g, CAGL0K10890g, CAGL0K11638g, CAGL0K12716g, CAGL0K12892g, CAGL0K12958g, CAGL0L00157g, CAGL0L00227g, CAGL0L00473g, CAGL0L00649g, CAGL0L01265g, CAGL0L01463g, CAGL0L01529g, CAGL0L01947g, CAGL0L02079g, CAGL0L02717g, CAGL0L02827g, CAGL0L02959g, CAGL0L03355g, CAGL0L03696g, CAGL0L04268g,
CAGL0L04686g, CAGL0L05016g, CAGL0L05720g, CAGL0L05742g, CAGL0L06292g, CAGL0L06336g, CAGL0L06358g, CAGL0L06578g, CAGL0L07128g, CAGL0L08338g, CAGL0L08888g, CAGL0L09207g, CAGL0L09251g, CAGL0L09537g, CAGL0L10092g, CAGL0L10384g, CAGL0L10802g, CAGL0L12012g, CAGL0L12496g, CAGL0M00616g, CAGL0M01870g, CAGL0M01892g, CAGL0M02057g, CAGL0M02167g, CAGL0M02343g,
CAGL0M02981g, CAGL0M03003g, CAGL0M03025g, CAGL0M03179g, CAGL0M03465g, CAGL0M04565g, CAGL0M04763g, CAGL0M04895g, CAGL0M05115g, CAGL0M05467g, CAGL0M05995g, CAGL0M06435g, CAGL0M06633g, CAGL0M06853g, CAGL0M07612g, EFG1, CAGL0M07744g, CAGL0M07986g, CAGL0M08206g, CAGL0M08426g, CAGL0M08536g, CAGL0M08580g, SWM1, CAGL0M09207g, CAGL0M09229g,
CAGL0M09889g, CAGL0M10235g, CAGL0M10483g, CAGL0M10571g, CAGL0M11044g, CAGL0M11088g, CAGL0M11176g, CAGL0M11242g, CAGL0M11660g, CAGL0M11902g, CAGL0M12474g, CAGL0M12793g, CAGL0M12815g, CAGL0M13365g, CAGL0M13651g, CAGL0M13783g, CAGL0M14091g, CCP1, CHS3B, CRH1, CWP1.2, DLD1, EPA1, EPA10, EPA11,
EPA12, EPA15, EPA20, EPA23, EPA6, EPA8, GAS1, GDH2, GLK1, GLT1, HAP5, HIS3, HO, HSP12, HXT5, HXT6/7, IDP1, INO1, IPC1, LYS12, LYS21, LYS7, LYS9, MET1, MET28,
MET3, MET8, MFalpha, MYO3, NAS6, NUD1, OYE2, PEX21B, PEX24, PEX6, PIR3, PMU3, PRO3, PWP2, PWP6, PWP7, RER1, RTA1, SCM4, SOD1, SPO72, SSA3, SST2, THI7, TIR2,
TIR3, TNR2, UPC2B, YAP3, YHB1, YKU80, YPS10, YPS4, YPS8, CAGL0E00110g, CAGL0A00110g, CAGL0I00110g, CAGL0J00110g, CAGL0B01743g, CAGL0G00110g

RNA-seq - wt vs TF mutant (indirect evidence; PMID 29311082). Strain CBS138. Condition: YPD growth, 24.C. Genes positively regulated (43):
AP5, ARO10, AWP2, BAT2, CAGL0A01474g, CAGL0B00792g, CAGL0B04213g, CAGL0B04675g, CAGL0D05368g, FET4, CAGL0F00715g, CAGL0G03531g, CAGL0G05269g, CAGL0G06050g, CAGL0G06798g, CAGL0H05511g, CAGL0H07469g, CAGL0H08195g, CAGL0H08393g, CAGL0H08712g, CAGL0H10076g, CAGL0J11242g, CAGL0J11462g, CAGL0K03069g, CAGL0K04235g,
ADA2, EFG2, CAGL0L04510g, CAGL0M00902g, DTR1, CCC2, EPA7, ERG13, ERG6, GAS3, HBN1, HPT1, HXT3, OPI3, SAM1, SSB2, TRR2, TSA1
